A drug

Properties
* Formula: C4H4F6O
* Exact mass: 182.0166
* Mol weight: 182.06

Efficacy
* Stimulant (central)

The drug described above: Flurothyl (USAN)
KEGG drug D04236
Also called: Flurotyl (INN); Indoklon (TN)

Cross-references
* CAS: 333-36-8
* PubChem: 47206182
* LigandBox: D04236
* J-GLOBAL: J5.680D
